Network: Arl8-regulated microtubule plus-end directed transport
KEGG network element N01297, Homo sapiens
Type: Reference

[Definition]
BORCS == ARL8 == PLEKHM2 == (KIF5+KLC) == (TUBA+TUBB)

[Steps]
1) BORCS (BLOC1S1+BLOC1S2+SNAPIN+KXD1+BORCS5+BORCS6+BORCS7+BORCS8) forms a complex with ARL8 (ARL8A, ARL8B).
2) ARL8 forms a complex with PLEKHM2.
3) PLEKHM2 forms a complex with (KIF5+KLC) ((KIF5A, KIF5B, KIF5C)+(KLC1, KLC2, KLC3, KLC4)).
4) (KIF5+KLC) forms a complex with (TUBA+TUBB) ((TUBA1A, TUBA1B, TUBA1C, TUBA3C, TUBA3D, TUBA3E, TUBA4A, TUBA8)+(TUBB, TUBB1, TUBB2A, TUBB2B, TUBB3, TUBB4A, TUBB4B, TUBB6, TUBB8)).

[Genes]
BLOC1S1; biogenesis of lysosomal organelles complex 1 subunit 1 (GeneID 2647)
BLOC1S2; biogenesis of lysosomal organelles complex 1 subunit 2 (GeneID 282991)
SNAPIN; SNAP associated protein (GeneID 23557)
KXD1; KxDL motif containing 1 (GeneID 79036)
BORCS5; BLOC-1 related complex subunit 5 (GeneID 118426)
BORCS6; BLOC-1 related complex subunit 6 (GeneID 54785)
BORCS7; BLOC-1 related complex subunit 7 (GeneID 119032)
BORCS8; BLOC-1 related complex subunit 8 (GeneID 729991)
ARL8A; ADP ribosylation factor like GTPase 8A (GeneID 127829)
ARL8B; ADP ribosylation factor like GTPase 8B (GeneID 55207)
PLEKHM2; pleckstrin homology and RUN domain containing M2 (GeneID 23207)
KIF5A; kinesin family member 5A (GeneID 3798)
KIF5B; kinesin family member 5B (GeneID 3799)
KIF5C; kinesin family member 5C (GeneID 3800)
KLC1; kinesin light chain 1 (GeneID 3831)
KLC2; kinesin light chain 2 (GeneID 64837)
KLC3; kinesin light chain 3 (GeneID 147700)
KLC4; kinesin light chain 4 (GeneID 89953)
TUBA1A; tubulin alpha 1a (GeneID 7846)
TUBA1B; tubulin alpha 1b (GeneID 10376)
TUBA1C; tubulin alpha 1c (GeneID 84790)
TUBA3C; tubulin alpha 3c (GeneID 7278)
TUBA3D; tubulin alpha 3d (GeneID 113457)
TUBA3E; tubulin alpha 3e (GeneID 112714)
TUBA4A; tubulin alpha 4a (GeneID 7277)
TUBA8; tubulin alpha 8 (GeneID 51807)
TUBB; tubulin beta class I (GeneID 203068)
TUBB1; tubulin beta 1 class VI (GeneID 81027)
TUBB2A; tubulin beta 2A class IIa (GeneID 7280)
TUBB2B; tubulin beta 2B class IIb (GeneID 347733)
TUBB3; tubulin beta 3 class III (GeneID 10381)
TUBB4A; tubulin beta 4A class IVa (GeneID 10382)
TUBB4B; tubulin beta 4B class IVb (GeneID 10383)
TUBB6; tubulin beta 6 class V (GeneID 84617)
TUBB8; tubulin beta 8 class VIII (GeneID 347688)

[Network maps]
Salmonella (nt06181)

[References]
Pu J et al. Mechanisms and functions of lysosome positioning. J Cell Sci 129:4329-4339 (2016) PMID:27799357
Bonifacino JS and Neefjes J. Moving and positioning the endolysosomal system. Curr Opin Cell Biol 47:1-8 (2017) PMID:28231489
